Type: synthetic organic, approved drug

Targets:
- KRAS [KRAS] (inhibitor, inhibition; pKi 5.4; human; PMID 32250617)
- KRAS [KRAS] (inhibitor, inhibition; pKi 8.7; human; PMID 38717075)

Ligand: adagrasib